Caption: Regulation of NF-κB activation by cellular signaling molecules. Upon stimulation of cells, activation of protein kinases such as phosphatidylinositol 3-kinase (PI3K), protein kinase C (PKC), c-Jun NH2-terminal kinase (JNK), and extracellular signal-regulated kinase (ERK) induce phosphorylation of IKKα/β. IκBα is rapidly phosphorylated by IKKα/β and degraded via the ubiquitin-proteasome pathway. The resulting free NF-κB dimer (p50-p65) translocates to the nucleus for the transcriptional regulation of multiple target genes. Some of the aforementioned proteine kinases may also catalyze the phosphorylation of p65 subunit of NF-κB, facilitating the nuclear translocation and/or interaction with the coactivator CBP/p300. Chemopreventive phytochemicals can inhibit phosphorylation and/or ubiquitination of IκBα or phosphorylation of p65 induced by several oncogenic stimuli, thereby hampering the nuclear translocation and DNA binding of NF-κB. The cysteine residues present in IKKα/β are critical for catalytic activity and can be oxidized by prooxidants or covalent modified by electrophiles, leading to inactivation of the enzyme. Some dietary phytochemicals or their metabolites can act as prooxidants capable of directly oxidizing cysteine thiol or indirectly by altering cellular redox status and subsequently releasing ROS. Other groups of chemopreventive phytochemicals, especially those capable of acting as Michael reaction acceptors, are electrophilic per se and can hence directly modify the cysteine residues of IKK. Similar thiol modification by electrophilic phytochemicals was also found to occur for the p50 subunit of NF-κB [], but this event is not included in this illustration to avoid complexity
Paper: NF-κB and Nrf2 as prime molecular targets for chemoprevention and cytoprotection with anti-inflammatory and antioxidant phytochemicals. Young-Joon Surh, et al. Genes Nutr. 2008 Feb;2(4):313-317. PMC2478481, Fig. 1
Pathway figure: Regulation of NFKB activation by cellular signaling molecules
